MNXR201865: reaction in the MetaNetX namespace

Reaction: PMF (MNXM01) [side 1] + sucrose (MNXM1104180) [side 2] = PMF (MNXM01) [side 2] + sucrose (MNXM1104180) [side 1]
Mass and charge balanced. Transport between compartments.
Compounds:
- PMF (MNXM01; mnx:PMF), H, charge 1, SMILES [H+]
- sucrose (MNXM1104180; chebi:17992), C12H22O11, charge 0, SMILES OC[C@H]1O[C@@](CO)(O[C@H]2O[C@H](CO)[C@@H](O)[C@H](O)[C@H]2O)[C@@H](O)[C@@H]1O

The same reaction in each source database:
- Rhea 73211: sucrose(out) + H(+)(in) = sucrose(in) + H(+)(out)
